Peptidoglycan biosynthesis in Bacillus cereus (strain ATCC 14579 / DSM 31 / CCUG 7414 / JCM 2152 / NBRC 15305 / NCIMB 9373 / NCTC 2599 / NRRL B-3711)

Class: Cell wall biogenesis

Member: D-alanine--D-alanine ligase A, gene ddlA (BC_2550), UniProt Q81D33, EC 6.3.2.4
  2 D-alanine + ATP = D-alanyl-D-alanine + ADP + phosphate + H(+) [RHEA:11224]
  Cofactors: Mg(2+), Mn(2+)
  Location: Cytoplasm
  Function: Cell wall formation.
  Evidence for the pathway: by sequence model
Member: D-alanine--D-alanine ligase B, gene ddlB (BC_0257), UniProt Q81IU1, EC 6.3.2.4
  2 D-alanine + ATP = D-alanyl-D-alanine + ADP + phosphate + H(+) [RHEA:11224]
  Cofactors: Mg(2+), Mn(2+)
  Location: Cytoplasm
  Function: Cell wall formation.
  Evidence for the pathway: by sequence model
Member: Phospho-N-acetylmuramoyl-pentapeptide-transferase, gene mraY (BC_3913), UniProt Q819Q1, EC 2.7.8.13
  UDP-N-acetyl-alpha-D-muramoyl-L-alanyl-gamma-D-glutamyl-meso-2,6-diaminopimeloyl-D-alanyl-D-alanine + di-trans,octa-cis-undecaprenyl phosphate = di-trans,octa-cis-undecaprenyl diphospho-N-acetyl-alpha-D-muramoyl-L-alanyl-D-glutamyl-meso-2,6-diaminopimeloyl-D-alanyl-D-alanine + UMP [RHEA:28386]
  Cofactors: Mg(2+)
  Location: Cell membrane; Multi-pass membrane protein
  Evidence for the pathway: by sequence model
Member: UDP-N-acetylglucosamine 1-carboxyvinyltransferase 1, gene murA1 (BC_5288), UniProt Q814X9, EC 2.5.1.7
  phosphoenolpyruvate + UDP-N-acetyl-alpha-D-glucosamine = UDP-N-acetyl-3-O-(1-carboxyvinyl)-alpha-D-glucosamine + phosphate [RHEA:18681]
  Location: Cytoplasm
  Function: Cell wall formation. Adds enolpyruvyl to UDP-N-acetylglucosamine.
  Evidence for the pathway: by sequence model
Member: UDP-N-acetylglucosamine 1-carboxyvinyltransferase 2, gene murA2 (BC_5334), UniProt Q814T6, EC 2.5.1.7
  phosphoenolpyruvate + UDP-N-acetyl-alpha-D-glucosamine = UDP-N-acetyl-3-O-(1-carboxyvinyl)-alpha-D-glucosamine + phosphate [RHEA:18681]
  Location: Cytoplasm
  Function: Cell wall formation. Adds enolpyruvyl to UDP-N-acetylglucosamine.
  Evidence for the pathway: by sequence model
Member: UDP-N-acetylenolpyruvoylglucosamine reductase 1, gene murB1 (BC_3909), UniProt Q819Q4, EC 1.3.1.98
  UDP-N-acetyl-alpha-D-muramate + NADP(+) = UDP-N-acetyl-3-O-(1-carboxyvinyl)-alpha-D-glucosamine + NADPH + H(+) [RHEA:12248]
  Cofactors: FAD
  Location: Cytoplasm
Member: UDP-N-acetylenolpyruvoylglucosamine reductase 2, gene murB2 (BC_5063), UniProt Q815R9, EC 1.3.1.98
  UDP-N-acetyl-alpha-D-muramate + NADP(+) = UDP-N-acetyl-3-O-(1-carboxyvinyl)-alpha-D-glucosamine + NADPH + H(+) [RHEA:12248]
  Cofactors: FAD
  Location: Cytoplasm
  Function: Cell wall formation.
Member: UDP-N-acetylmuramate--L-alanine ligase, gene murC (BC_4684), UniProt Q816X6, EC 6.3.2.8
  UDP-N-acetyl-alpha-D-muramate + L-alanine + ATP = UDP-N-acetyl-alpha-D-muramoyl-L-alanine + ADP + phosphate + H(+) [RHEA:23372]
  Location: Cytoplasm
  Function: Cell wall formation.
  Evidence for the pathway: by sequence model
Member: UDP-N-acetylmuramoylalanine--D-glutamate ligase, gene murD (BC_3912), UniProt Q819Q2, EC 6.3.2.9
  UDP-N-acetyl-alpha-D-muramoyl-L-alanine + D-glutamate + ATP = UDP-N-acetyl-alpha-D-muramoyl-L-alanyl-D-glutamate + ADP + phosphate + H(+) [RHEA:16429]
  Location: Cytoplasm
  Function: Cell wall formation. Catalyzes the addition of glutamate to the nucleotide precursor UDP-N-acetylmuramoyl-L-alanine (UMA).
  Evidence for the pathway: by sequence model
Member: UDP-N-acetylmuramoyl-L-alanyl-D-glutamate--2,6-diaminopimelate ligase, gene murE (BC_3914), UniProt Q819Q0, EC 6.3.2.13
  UDP-N-acetyl-alpha-D-muramoyl-L-alanyl-D-glutamate + meso-2,6-diaminopimelate + ATP = UDP-N-acetyl-alpha-D-muramoyl-L-alanyl-gamma-D-glutamyl-meso-2,6-diaminopimelate + ADP + phosphate + H(+) [RHEA:23676] PMID:4967958
  Cofactors: Mg(2+)
  Location: Cytoplasm
  Evidence for the pathway: by sequence model
Member: UDP-N-acetylglucosamine--N-acetylmuramyl-(pentapeptide) pyrophosphoryl-undecaprenol N-acetylglucosamine transferase 1, gene murG1 (BC_3910), UniProt Q812W5, EC 2.4.1.227
  di-trans,octa-cis-undecaprenyl diphospho-N-acetyl-alpha-D-muramoyl-L-alanyl-D-glutamyl-meso-2,6-diaminopimeloyl-D-alanyl-D-alanine + UDP-N-acetyl-alpha-D-glucosamine = di-trans,octa-cis-undecaprenyl diphospho-[N-acetyl-alpha-D-glucosaminyl-(1->4)]-N-acetyl-alpha-D-muramoyl-L-alanyl-D-glutamyl-meso-2,6-diaminopimeloyl-D-alanyl-D-alanine + UDP + H(+) [RHEA:31227]
  Location: Cell membrane; Peripheral membrane protein; Cytoplasmic side
  Function: Cell wall formation. Catalyzes the transfer of a GlcNAc subunit on undecaprenyl-pyrophosphoryl-MurNAc-pentapeptide (lipid intermediate I) to form undecaprenyl-pyrophosphoryl-MurNAc-(pentapeptide)GlcNAc (lipid intermediate II).
  Evidence for the pathway: by sequence model
Member: UDP-N-acetylglucosamine--N-acetylmuramyl-(pentapeptide) pyrophosphoryl-undecaprenol N-acetylglucosamine transferase 2, gene murG2 (BC_4249), UniProt Q812T8, EC 2.4.1.227
  di-trans,octa-cis-undecaprenyl diphospho-N-acetyl-alpha-D-muramoyl-L-alanyl-D-glutamyl-meso-2,6-diaminopimeloyl-D-alanyl-D-alanine + UDP-N-acetyl-alpha-D-glucosamine = di-trans,octa-cis-undecaprenyl diphospho-[N-acetyl-alpha-D-glucosaminyl-(1->4)]-N-acetyl-alpha-D-muramoyl-L-alanyl-D-glutamyl-meso-2,6-diaminopimeloyl-D-alanyl-D-alanine + UDP + H(+) [RHEA:31227]
  Location: Cell membrane; Peripheral membrane protein; Cytoplasmic side
  Evidence for the pathway: by sequence model
Member: UDP-N-acetylglucosamine--N-acetylmuramyl-(pentapeptide) pyrophosphoryl-undecaprenol N-acetylglucosamine transferase 3, gene murG3 (BC_3748), UniProt Q812Y1, EC 2.4.1.227
  di-trans,octa-cis-undecaprenyl diphospho-N-acetyl-alpha-D-muramoyl-L-alanyl-D-glutamyl-meso-2,6-diaminopimeloyl-D-alanyl-D-alanine + UDP-N-acetyl-alpha-D-glucosamine = di-trans,octa-cis-undecaprenyl diphospho-[N-acetyl-alpha-D-glucosaminyl-(1->4)]-N-acetyl-alpha-D-muramoyl-L-alanyl-D-glutamyl-meso-2,6-diaminopimeloyl-D-alanyl-D-alanine + UDP + H(+) [RHEA:31227]
  Location: Cell membrane; Peripheral membrane protein; Cytoplasmic side
  Evidence for the pathway: by sequence model
